Relations of Homo sapiens LINC01520 in Comparative Toxicogenomics Database, through Pathway Commons

LINC01520 is affected by benzo[a]pyrene [PMID 30157460].